# Aminoacetone
KEGG compound C01888
Also called: 1-Amino-2-propanone

## Properties
Formula: C3H7NO
Exact mass: 73.0528
Mol weight: 73.09

## Reactions
Aminoacetone + H2O + Oxygen <=> Methylglyoxal + Ammonia + Hydrogen peroxide (R02529, EC 1.4.3.21, 1.4.3.4)
Aminoacetone + CO2 <=> L-2-Amino-3-oxobutanoic acid (R03758, EC 1.1.1.381)
(R)-1-Aminopropan-2-ol + NAD+ <=> Aminoacetone + NADH + H+ (R03759, EC 1.1.1.75)
L-Allothreonine + NADP+ <=> Aminoacetone + CO2 + NADPH + H+ (R10852, EC 1.1.1.381)

## Pathways
Glycine, serine and threonine metabolism (map00260)
Metabolic pathways (map01100)

## Cross-references
CAS: 298-08-8
PubChem: 5001
PDB-CCD: F3V[PDBj]
NIKKAJI: J38.126H
